A biochemical reaction

Equation
5-Hydroxymethyluracil + 2-Oxoglutarate + Oxygen <=> Uracil 5-carbaldehyde + Succinate + CO2 + H2O

Compounds
H2O (C00001, H2O)
Oxygen (C00007, O2)
CO2 (C00011, CO2)
2-Oxoglutarate (C00026, C5H6O5)
Succinate (C00042, C4H6O4)
5-Hydroxymethyluracil (C03088, C5H6N2O3)
Uracil 5-carbaldehyde (C17206, C5H4N2O3)

Substrate-product pairs
5-Hydroxymethyluracil / Uracil 5-carbaldehyde (RC00116)

This reaction is 5-hydroxymethyluracil,2-oxoglutarate:oxygen oxidoreductase.
KEGG reaction R08610

Enzymes
thymine dioxygenase (EC 1.14.11.6)
